A KEGG ortholog group

[Functional classification]
- KEGG Orthology (KO) > Brite Hierarchies > Protein families: genetic information processing > Chromosome and associated proteins
- Chromosome and associated proteins > Eukaryotic type > Centromeric chromatin formation proteins > Kinetochore proteins > Centromere proteins

This ortholog is centromere protein M.
KEGG ortholog K11505
Symbol: CENPM

[Genes in model organisms]
- Homo sapiens (human): CENPM
- Mus musculus (house mouse): Cenpm
- Rattus norvegicus (rat): Cenpm
- Danio rerio (zebrafish): cenpm

[References]
- Izuta H et al. Comprehensive analysis of the ICEN (Interphase Centromere Complex) components enriched in the CENP-A chromatin of human cells. Genes Cells 11:673-84 (2006) doi:10.1111/j.1365-2443.2006.00969.x
